Reaction catalysed:
- alpha,alpha-trehalose(out) + N(pros)-phospho-L-histidyl-[protein] = alpha,alpha-trehalose 6-phosphate(in) + L-histidyl-[protein]
Rhea reactions: alpha,alpha-trehalose(out) + N(pros)-phospho-L-histidyl-[protein] = alpha,alpha-trehalose 6-phosphate(in) + L-histidyl-[protein] (RHEA:33371)

Swiss-Prot proteins (2 in 2 organisms):
- Bacillus subtilis (strain 168): treP (P39794)
- Escherichia coli (strain K12): treB (P36672)

This is EC 2.7.1.201, protein-N(pi)-phosphohistidine--trehalose phosphotransferase.
Other names: trehalose PTS permease
Class: Transferases (EC 2.-.-.-) > Transferring phosphorus-containing groups (EC 2.7.-.-) > Phosphotransferases with an alcohol group as acceptor (EC 2.7.1.-)
Comments:
- This enzyme is a component (known as enzyme II) of a phosphoenolpyruvate (PEP)-dependent, sugar transporting phosphotransferase system (PTS).
- The system, which is found only in prokaryotes, simultaneously transports its substrate from the periplasm or extracellular space into the cytoplasm and phosphorylates it.
- The phosphate donor, which is shared among the different systems, is a phospho-carrier protein of low molecular mass that has been phosphorylated by EC 2.7.3.9.
- Enzyme II, on the other hand, is specific for a particular substrate, although in some cases alternative substrates can be transported with lower efficiency.
- The reaction involves a successive transfer of the phosphate group to several amino acids within the enzyme before the final transfer to the substrate.
- Formerly EC 2.7.1.69.
